# Euphol <=> Azadirachtin A
KEGG reaction R08377

Equation
Euphol <=> Azadirachtin A

Compounds
- Euphol (C08624, C30H50O)
- Azadirachtin A (C08748, C35H44O16)

Substrate-product pairs
- Euphol / Azadirachtin A (RC02249)

Pathways
- Biosynthesis of various alkaloids (map00996)

Comment
- multi-step reaction
- limonoids(tetranortriterpenoids) pathway
- incomplete reaction
